HTR2B
Type: protein
Organism: Homo sapiens
Identifier: P41595
Protein name: 5-hydroxytryptamine receptor 2B

Curated causal relations that act on it:
- (6aR,9R)-N-[(2S)-1-hydroxybutan-2-yl]-4,7-dimethyl-6,6a,8,9-tetrahydroindolo[4,3-fg]quinoline-9-carboxamide (chemical) up-regulates the activity of HTR2B by chemical activation.
  Evidence (PMID 9459568; Mesocricetus auratus, fibroblast): The data in Table 2 show the affinity of a number of compounds for the [3H]rauwolscine labeled human 5-HT2B receptor. All of the competition curves for these compounds yielded slope values that were near unity, i.e, they did not significantly fit a two-site binding model better than a one-site binding model. sured against [3H]rauwolscine (Fig. 4), as would be expected since antagonists typically do not discriminate between the agonist high- and low-affinity states. Note that the correlation line is about 0.25 log units from the line of identity, while still having a slope near unity. In fact many compounds, including haloperidol, m-CPP, rauwolscine, ritanserin, spiroxatrine, yohimbine and 1-NP displayed significantly higher affinity for the [3H]rauwolscine than for the [3H]5-HT labeled human 5-HT2B receptor. measured against [3H]5-HT versus the pKi when mea-
- 1-(3-chlorophenyl)piperazine (chemical) up-regulates the activity of HTR2B by chemical activation.
  Evidence (PMID 9459568; Mesocricetus auratus, fibroblast): The data in Table 2 show the affinity of a number of compounds for the [3H]rauwolscine labeled human 5-HT2B receptor. All of the competition curves for these compounds yielded slope values that were near unity, i.e, they did not significantly fit a two-site binding model better than a one-site binding model. sured against [3H]rauwolscine (Fig. 4), as would be expected since antagonists typically do not discriminate between the agonist high- and low-affinity states. Note that the correlation line is about 0.25 log units from the line of identity, while still having a slope near unity. In fact many compounds, including haloperidol, m-CPP, rauwolscine, ritanserin, spiroxatrine, yohimbine and 1-NP displayed significantly higher affinity for the [3H]rauwolscine than for the [3H]5-HT labeled human 5-HT2B receptor. measured against [3H]5-HT versus the pKi when mea-
- serotonin (small molecule) up-regulates the activity of HTR2B by chemical activation.
  Evidence (PMID 25601315; Homo sapiens, neuron): Serotonin or 5-hydroxytryptamine (5-HT) remains one of the most widely studied chemical messengers. Serotonin produces a myriad of physiological effects in humans, mediated through 14 distinct receptor subtypes, of which 13 are G protein coupled receptors (GPCRs), and one ligand-gated cation channel
- serotonin(1+) (small molecule) up-regulates the activity of HTR2B by chemical activation.
  Evidence (PMID 31160049; Homo sapiens, HEK-293A cell; Ligand-GPCR dataset): Here we systematically quantified ligand-induced interactions between 148 GPCRs and all 11 unique G alpha subunit C-termini. For each receptor, we probed chimeric G alpha subunit activation via a transforming growth factor-alpha (TGF alpha) shedding response in HEK293 cells lacking endogenous Gq/11- and G12/13- signaling.   We defined positive coupling if any member of the subfamily scored LogRAi ≥ -1 and negative coupling if all of the members scored LogRAi < -1 (Figure 3A-B). ROC analysis gives AUC = 0.78 (Figure S4A) when considering high-confidence known coupling data and suggested a threshold of LogRAi ≥ -1.0 for defining true couplings.   The score associated to this interaction has a LogRAi ≥ -1.0.
- 1-(1-naphthalenyl)piperazine (chemical) down-regulates the activity of HTR2B by chemical inhibition.
  Evidence (PMID 9459568; Mesocricetus auratus, fibroblast): The data in Table 2 show the affinity of a number of compounds for the [3H]rauwolscine labeled human 5-HT2B receptor. All of the competition curves for these compounds yielded slope values that were near unity, i.e, they did not significantly fit a two-site binding model better than a one-site binding model. sured against [3H]rauwolscine (Fig. 4), as would be expected since antagonists typically do not discriminate between the agonist high- and low-affinity states. Note that the correlation line is about 0.25 log units from the line of identity, while still having a slope near unity. In fact many compounds, including haloperidol, m-CPP, rauwolscine, ritanserin, spiroxatrine, yohimbine and 1-NP displayed significantly higher affinity for the [3H]rauwolscine than for the [3H]5-HT labeled human 5-HT2B receptor. measured against [3H]5-HT versus the pKi when mea-
- 4-(4-fluoronaphthalen-1-yl)-6-isopropylpyrimidin-2-amine (chemical) down-regulates HTR2B by chemical inhibition.
  Evidence (Other; Homo sapiens; Selleck)
- 8-(2,3-dihydro-1,4-benzodioxin-3-ylmethyl)-1-phenyl-1,3,8-triazaspiro[4.5]decan-4-one (chemical) down-regulates the activity of HTR2B by chemical inhibition.
  Evidence (PMID 9459568; Mesocricetus auratus, fibroblast): The data in Table 2 show the affinity of a number of compounds for the [3H]rauwolscine labeled human 5-HT2B receptor. All of the competition curves for these compounds yielded slope values that were near unity, i.e, they did not significantly fit a two-site binding model better than a one-site binding model. sured against [3H]rauwolscine (Fig. 4), as would be expected since antagonists typically do not discriminate between the agonist high- and low-affinity states. Note that the correlation line is about 0.25 log units from the line of identity, while still having a slope near unity. In fact many compounds, including haloperidol, m-CPP, rauwolscine, ritanserin, spiroxatrine, yohimbine and 1-NP displayed significantly higher affinity for the [3H]rauwolscine than for the [3H]5-HT labeled human 5-HT2B receptor. measured against [3H]5-HT versus the pKi when mea-
- clozapine (chemical) down-regulates the activity of HTR2B by chemical inhibition.
  Evidence (PMID 9459568; Mesocricetus auratus, fibroblast): The data in Table 2 show the affinity of a number of compounds for the [3H]rauwolscine labeled human 5-HT2B receptor. All of the competition curves for these compounds yielded slope values that were near unity, i.e, they did not significantly fit a two-site binding model better than a one-site binding model. sured against [3H]rauwolscine (Fig. 4), as would be expected since antagonists typically do not discriminate between the agonist high- and low-affinity states. Note that the correlation line is about 0.25 log units from the line of identity, while still having a slope near unity. In fact many compounds, including haloperidol, m-CPP, rauwolscine, ritanserin, spiroxatrine, yohimbine and 1-NP displayed significantly higher affinity for the [3H]rauwolscine than for the [3H]5-HT labeled human 5-HT2B receptor. measured against [3H]5-HT versus the pKi when mea-
- haloperidol (chemical) down-regulates the activity of HTR2B by chemical inhibition.
  Evidence (PMID 9459568; Mesocricetus auratus, fibroblast): The data in Table 2 show the affinity of a number of compounds for the [3H]rauwolscine labeled human 5-HT2B receptor. All of the competition curves for these compounds yielded slope values that were near unity, i.e, they did not significantly fit a two-site binding model better than a one-site binding model. sured against [3H]rauwolscine (Fig. 4), as would be expected since antagonists typically do not discriminate between the agonist high- and low-affinity states. Note that the correlation line is about 0.25 log units from the line of identity, while still having a slope near unity. In fact many compounds, including haloperidol, m-CPP, rauwolscine, ritanserin, spiroxatrine, yohimbine and 1-NP displayed significantly higher affinity for the [3H]rauwolscine than for the [3H]5-HT labeled human 5-HT2B receptor. measured against [3H]5-HT versus the pKi when mea-
- ketanserin (chemical) down-regulates the activity of HTR2B by chemical inhibition.
  Evidence (PMID 9459568; Mesocricetus auratus, fibroblast): The data in Table 2 show the affinity of a number of compounds for the [3H]rauwolscine labeled human 5-HT2B receptor. All of the competition curves for these compounds yielded slope values that were near unity, i.e, they did not significantly fit a two-site binding model better than a one-site binding model. sured against [3H]rauwolscine (Fig. 4), as would be expected since antagonists typically do not discriminate between the agonist high- and low-affinity states. Note that the correlation line is about 0.25 log units from the line of identity, while still having a slope near unity. In fact many compounds, including haloperidol, m-CPP, rauwolscine, ritanserin, spiroxatrine, yohimbine and 1-NP displayed significantly higher affinity for the [3H]rauwolscine than for the [3H]5-HT labeled human 5-HT2B receptor. measured against [3H]5-HT versus the pKi when mea-
- mesulergine (chemical) down-regulates the activity of HTR2B by chemical inhibition.
  Evidence (PMID 9459568; Mesocricetus auratus, fibroblast): The data in Table 2 show the affinity of a number of compounds for the [3H]rauwolscine labeled human 5-HT2B receptor. All of the competition curves for these compounds yielded slope values that were near unity, i.e, they did not significantly fit a two-site binding model better than a one-site binding model. sured against [3H]rauwolscine (Fig. 4), as would be expected since antagonists typically do not discriminate between the agonist high- and low-affinity states. Note that the correlation line is about 0.25 log units from the line of identity, while still having a slope near unity. In fact many compounds, including haloperidol, m-CPP, rauwolscine, ritanserin, spiroxatrine, yohimbine and 1-NP displayed significantly higher affinity for the [3H]rauwolscine than for the [3H]5-HT labeled human 5-HT2B receptor. measured against [3H]5-HT versus the pKi when mea-
- methiothepin (chemical) down-regulates the activity of HTR2B by chemical inhibition.
  Evidence (PMID 9459568; Mesocricetus auratus, fibroblast): The data in Table 2 show the affinity of a number of compounds for the [3H]rauwolscine labeled human 5-HT2B receptor. All of the competition curves for these compounds yielded slope values that were near unity, i.e, they did not significantly fit a two-site binding model better than a one-site binding model. sured against [3H]rauwolscine (Fig. 4), as would be expected since antagonists typically do not discriminate between the agonist high- and low-affinity states. Note that the correlation line is about 0.25 log units from the line of identity, while still having a slope near unity. In fact many compounds, including haloperidol, m-CPP, rauwolscine, ritanserin, spiroxatrine, yohimbine and 1-NP displayed significantly higher affinity for the [3H]rauwolscine than for the [3H]5-HT labeled human 5-HT2B receptor. measured against [3H]5-HT versus the pKi when mea-
- mianserin (chemical) down-regulates the activity of HTR2B by chemical inhibition.
  Evidence (PMID 9459568; Mesocricetus auratus, fibroblast): The data in Table 2 show the affinity of a number of compounds for the [3H]rauwolscine labeled human 5-HT2B receptor. All of the competition curves for these compounds yielded slope values that were near unity, i.e, they did not significantly fit a two-site binding model better than a one-site binding model. sured against [3H]rauwolscine (Fig. 4), as would be expected since antagonists typically do not discriminate between the agonist high- and low-affinity states. Note that the correlation line is about 0.25 log units from the line of identity, while still having a slope near unity. In fact many compounds, including haloperidol, m-CPP, rauwolscine, ritanserin, spiroxatrine, yohimbine and 1-NP displayed significantly higher affinity for the [3H]rauwolscine than for the [3H]5-HT labeled human 5-HT2B receptor. measured against [3H]5-HT versus the pKi when mea-
- rauwolscine (chemical) down-regulates the activity of HTR2B by chemical inhibition.
  Evidence (PMID 9459568; Mesocricetus auratus): These studies display the usefulness of [3H]rauwolscine as an antagonist radioligand for the cloned human 5-HT2B receptor. The data in Table 2 show the affinity of a number of compounds for the [3H]rauwolscine labeled human 5-HT2B receptor
- ritanserin (chemical) down-regulates the activity of HTR2B by chemical inhibition.
  Evidence (PMID 9459568; Mesocricetus auratus, fibroblast): The data in Table 2 show the affinity of a number of compounds for the [3H]rauwolscine labeled human 5-HT2B receptor. All of the competition curves for these compounds yielded slope values that were near unity, i.e, they did not significantly fit a two-site binding model better than a one-site binding model. sured against [3H]rauwolscine (Fig. 4), as would be expected since antagonists typically do not discriminate between the agonist high- and low-affinity states. Note that the correlation line is about 0.25 log units from the line of identity, while still having a slope near unity. In fact many compounds, including haloperidol, m-CPP, rauwolscine, ritanserin, spiroxatrine, yohimbine and 1-NP displayed significantly higher affinity for the [3H]rauwolscine than for the [3H]5-HT labeled human 5-HT2B receptor. measured against [3H]5-HT versus the pKi when mea-
- spiperone (chemical) down-regulates the activity of HTR2B by chemical inhibition.
  Evidence (PMID 9459568; Mesocricetus auratus): The data in Table 2 show the affinity of a number of compounds for the [3H]rauwolscine labeled human 5-HT2B receptor. All of the competition curves for these compounds yielded slope values that were near unity, i.e, they did not significantly fit a two-site binding model better than a one-site binding model. sured against [3H]rauwolscine (Fig. 4), as would be expected since antagonists typically do not discriminate between the agonist high- and low-affinity states. Note that the correlation line is about 0.25 log units from the line of identity, while still having a slope near unity. In fact many compounds, including haloperidol, m-CPP, rauwolscine, ritanserin, spiroxatrine, yohimbine and 1-NP displayed significantly higher affinity for the [3H]rauwolscine than for the [3H]5-HT labeled human 5-HT2B receptor. measured against [3H]5-HT versus the pKi when mea-
- yohimbine (chemical) down-regulates the activity of HTR2B by chemical inhibition.
  Evidence (PMID 9459568; Mesocricetus auratus): The data in Table 2 show the affinity of a number of compounds for the [3H]rauwolscine labeled human 5-HT2B receptor. All of the competition curves for these compounds yielded slope values that were near unity, i.e, they did not significantly fit a two-site binding model better than a one-site binding model. sured against [3H]rauwolscine (Fig. 4), as would be expected since antagonists typically do not discriminate between the agonist high- and low-affinity states. Note that the correlation line is about 0.25 log units from the line of identity, while still having a slope near unity. In fact many compounds, including haloperidol, m-CPP, rauwolscine, ritanserin, spiroxatrine, yohimbine and 1-NP displayed significantly higher affinity for the [3H]rauwolscine than for the [3H]5-HT labeled human 5-HT2B receptor. measured against [3H]5-HT versus the pKi when mea-